EC 6.4.1.2: acetyl-CoA carboxylase (BRENDA) (part 5 of 18)
Reaction: ATP + acetyl-CoA + HCO3- = ADP + phosphate + malonyl-CoA

Activators (+):
- 3,5,3'-triiodothyronine stimulates a 7fold increase in transcription in embryo hepatocytes cell culture; Gallus gallus [Zhang 2001]
- NADP+, NADPH, 3-hydroxypropionate, succinate, fumarate, malate, and glyoxylate have no significant effect on acetyl-CoA carboxylase or propionyl-CoA carboxylase activities; Acidianus brierleyi [Chuakrut 2003b]
- enzyme activated by light; Pisum sativum [Kozaki 1999]
- enzyme expression does not depend on light; Solanum tuberosum [Lee 2004]
- highest activity when fed a high carbohydrate, low fat diet; Dicentrarchus labrax [Dias 2003]
- human cytomegalovirus infection also induces isoform ACC1's enzymatic activity; Homo sapiens [Spencer 2011]
- more than 200% increase in activity when rats were treated with troglitazone for 18 days; Rattus norvegicus [Thampy 2000]
- stevioside does not influence activity in the presence of 11.1 mM glucose; Mus musculus [Chen 2007]
- the enzyme is not affected by D-glucose, insulin, triacylglycerol, cholesterol, or lactate; Homo sapiens [Baez-Saldana 2004]
- Biocytin (biotin derivative, can partly substitute for biotin); Staphylococcus aureus, Escherichia coli [Freiberg 2004]
- biotin; Pyricularia grisea, Phytophthora infestans, Homo sapiens, Saccharomyces cerevisiae [Weatherly 2004, Zhang 2004b]
- biotin (biotin-dependent enzyme); Acidianus brierleyi [Chuakrut 2003a]
- biotin (dependent); Rattus norvegicus, Homo sapiens [Brownsey 2006]
- biotin (dependent on); Mus musculus [Shinde 2008]
- biotin (induces the enzyme); Homo sapiens [Baez-Saldana 2004]
- biotin (required for activity); Staphylococcus aureus, Escherichia coli [Freiberg 2004]
- biotin (required for subunit AccB activity, biotin is not involved in regulation of operon accBC transcription); Escherichia coli [James 2004]
- bovine serum albumin; Rattus norvegicus [Hardie 1981, Miller 1975]
- bovine serum albumin (stimulates); Oryctolagus cuniculus [Hardie 1981]
- citrate; Rattus norvegicus, Pigeon, Homo sapiens [Alberts 1972, Boone 2000, Thampy 2000, Brownsey 2006]
- citrate (6fold stimulation by 0.03 M citrate); Rattus norvegicus [Miller 1975]
- citrate (Wayne enzyme: slight stimulation up to 5 mM, strong inhibition above); Glycine max [Charles 1986b]
- citrate (activates); Rattus norvegicus, Persea americana [Inoue 1975, Mohan 1980]
- citrate (activates both by increasing kcat and kcat/KM for ATP and acetyl-CoA, has a putative regulatory function on ACC2); Homo sapiens [Kaushik 2009]
- citrate (allosteric activation, kinetics); Gallus gallus, Ovis aries, Homo sapiens, Rattus norvegicus, Mus musculus [Barber 2005]
- citrate (allosteric activation, presence of citrate leads to dose-dependent formation of dimers and tetramers); Homo sapiens [Hwang 2014]
- citrate (an intermediate metabolite, activates hypothalamic ACC and is involved in the control of energy mobilization); Rattus norvegicus [Cesquini 2008]
- citrate (barely detectable activity without citrate); Rattus norvegicus, Homo sapiens [Cheng 2007]
- citrate (completely inactive in absence of the allosteric activator citrate); Rattus norvegicus, Oryctolagus cuniculus [Hardie 1981, Ahmad 1981, Miller 1975]
- citrate (feedforward allosteric activator); Mus musculus, Homo sapiens, Rattus norvegicus [Tong 2005]
- citrate (maximal activation at 25-30 mM); Rattus norvegicus [Ahmad 1981]
- citrate (maximal activation at 3.0 mM, 2fold); Persea americana [Mohan 1980]
- citrate (maximal stimulation at 20 mM, 3fold); Anser anser [Rainwater 1982]
- citrate (maximal stimulation of 25%, significant activity in absence of citrate); Gallus gallus [Thampy 1991]
- citrate (nearly absolute requirement for tricarboxylate activators such as citrate or isocitrate); Rattus norvegicus [Tanabe 1981]
- citrate (no effect); Yarrowia lipolytica, Escherichia coli, Saccharomyces cerevisiae, Cyclotella cryptica [Mishina 1981, Alberts 1972, Roessler 1990]
- citrate (stimulates at 2 mM, inhibits at higher concentrations); Petroselinum crispum [Egin-Bühler 1983]
- citrate (up to 1 mM no effect on isoform ACCase I activity, inhibitory above. 0.25-10 mM stimulates isoform ACCase 2 activity); Zea mays [Herbert 1996]
- citrate (weak activity in absence of citrate); Rattus norvegicus [Thampy 1989]
- D-glutamate (allosteric activation); Gallus gallus, Ovis aries, Homo sapiens, Rattus norvegicus, Mus musculus [Barber 2005]
- dithiothreitol (light enzyme is activated 2fold, dark enzyme is activated 6fold, carboxyltransferase but not biotin carboxylase reaction found to be redox regulated); Pisum sativum [Kozaki 1999]
- glucose (11.1-16.7 mM, significant increase of enzyme expression); Mus musculus [Chen 2007]
- glutamate; Rattus norvegicus [Brownsey 2006]
- glutamate (role as physiological activator postulated, 4fold activation in absence of citrate, affects phosphorylation of enzyme); Rattus norvegicus [Boone 2000]
- Insulin (ACC specific activity is increased in response to insulin); Rattus norvegicus, Homo sapiens [Brownsey 2006]
- isocitrate (maximal activation at 3 mM); Spinacia oleracea, Persea americana [Mohan 1980]
- isocitrate (nearly absolute requirement for tricarboxylate activators such as citrate or isocitrate); Rattus norvegicus [Tanabe 1981]
- L-glutamate; Homo sapiens [Brownsey 2006]
- palmitoyl-CoA (0.5 mM palmitoyl-CoA has a slight stimulative effect on acetyl-CoA carboxylase (116%) and propionyl-CoA carboxylase (135%) activities); Acidianus brierleyi [Chuakrut 2003b]
- palmitoyl-CoA (slight stimulative effect on acetyl-CoA carboxylase (116%) and propionyl-CoA carboxylase (135%)); Acidianus brierleyi [Chuakrut 2003a]
- Phospholipids (stimulate); Rattus norvegicus [Miller 1975]
- Polyethylene glycols (of MW 7500 or 3000, activate); Yarrowia lipolytica [Mishina 1981]
- stevioside (0.001 mM, in the presence of 16.7 mM glucose); Mus musculus [Chen 2007]

Inhibitors (-):
- 3,3,14,14-tetramethylhexanedecadienoic acid treatment if animals inhibits activity in liver by activation of AMP-activated protein kinase, no effect in muscle; Rattus norvegicus [Atkinson 2002]
- ACCA is not affected by roscovitine; Homo sapiens [Ray 2009]
- FOP herbicides are weak inhibitors of the yeast enzyme; Saccharomyces cerevisiae [Tong 2005]
- activated AMP-activated protein kinase, AMPK, phosphorylates and inhibits acetyl-CoA carboxylase. ACC is inhibited in Cu-deficient cerebella; Rattus norvegicus [Gybina 2008]
- addition of cations in presence of Mg2+ inhibits; Zea mays [Nikolau 1984]
- an ethanol extract of Polygonum hypoleucum, the Taiwan tuber fleece flower, effectively reduces ACC and fatty acid synthase activity and the triacylglycerol content of HepG2 cells, overview; Homo sapiens [Chen 2009]
- an ethanol extract of Polygonum hypoleucum, the Taiwan tuber fleece flower, shows high inhibitory activity against ACC in liver microsomes with IC50 = 0.03 mg/ml. After 4 weeks of feeding, body weight and levels of blood glucose, insulin, triacylglycerol, total cholesterol, and leptin are significantly reduced in mice, overview; Rattus norvegicus [Chen 2009]
- an ethanol extract of Polygonum hypoleucum, the Taiwan tuber fleece flower, shows high inhibitory activity against ACC. After 4 weeks of feeding, body weight and levels of blood glucose, insulin, triacylglycerol, total cholesterol, and leptin are significantly reduced in mice, overview; Mus musculus [Chen 2009]
- cereal crops are resistant to FOP herbicides, overview; Hordeum vulgare [Tong 2005]
- cereal crops are resistant to FOÜ herbicides, overview; Oryza sativa [Tong 2005]
- disubstituted (4-piperidinyl)-piperazine derivatives act as ACC1/2 non-selective inhibitors; Homo sapiens [Chonan 2009]
- enzyme expression does not depend on light; Solanum tuberosum [Lee 2004]
- herbicide mode and site of action; Arabidopsis thaliana [Tong 2005]
- inhibition of stearoyl-CoA desaturase-1 inactivates acetyl-CoA carboxylase and impairs proliferation in cancer cells, overview; Homo sapiens [Scaglia 2009]
- inhibitory and antibacterial potencies of pyrrolidine dione derivatives, overview; Bacillus subtilis, Escherichia coli, Staphylococcus aureus [Freiberg 2004]
- no inhibition by soraphen A; Escherichia coli, Streptomyces coelicolor, Toxoplasma gondii [Tong 2005]
- no inhibition of the rat enzyme by pyrrolidine dione moiramide B, i.e. (2E,4E)-hexa-2,4-dienoic acid [(S)-2-[(S)-2-methyl-1-((3R,4S)-4-methyl-2,5-dioxo-pyrrolidine-3-carbonyl)-propylcarbamoyl]-1-phenyl-ethyl]-amide, and its derivatve 6-fluoro-pyridine-2-carboxylic acid [(S)-2-[(S)-2-methyl-1-((3R,4S)-4-methyl-2,5-dioxo-pyrrolidine-3-carbonyl)-propylcarbamoyl]-1-phenyl-ethyl]-amide; Rattus norvegicus [Freiberg 2004]
- no inhibition with Clethodim, Sethoxydim and Cethoxydim; Toxoplasma gondii [Zuther 1999]
- phosphorylation inhibits isozymes Acc1 and Acc2, natural inhibitors and physiological effects, FOP herbicides are weak inhibitors of the murine enzyme; Mus musculus [Tong 2005]
- phosphorylation inhibits isozymes Acc1 and Acc2, natural inhibitors and physiological effects, FOP herbicides are weak inhibitors of the rat enzyme; Rattus norvegicus [Tong 2005]
- phosphorylation inhibits isozymes Acc1 and Acc2, natural inhibitors and physiological effects, overview, FOP herbicides are weak inhibitors of the human enzyme; Homo sapiens [Tong 2005]
- product inhibition analysis, inhibition patterns, overview; Homo sapiens [Kaushik 2009]
- resistance mechanisms, overview; Alopecurus myosuroides [Petit 2010]
- subunit AccB is a negative autoregulator of the accBC operon, overview; Escherichia coli [James 2004]
- synthesis and enzymatic evaluation of potent inhibitors of acetyl-CoA carboxylases containing biphenyl or 3-phenyl pyridine cores; Homo sapiens [Haque 2009]
- synthesis of spiro[chroman-2,4-piperidin]-4-one derivatives as ACC inhibitors, overview; Mus musculus [Shinde 2008]
- the enzyme is not affected by D-glucose, insulin, triacylglycerol, cholesterol, or lactate; Homo sapiens [Baez-Saldana 2004]
- (+)-p-[1-(p-tert-butylphenyl)-2-oxo-4-pyrrolidinyl]methoxybenzoic acid; Homo sapiens [Tong 2006]
- (1-benzoylpiperidin-4-yl)(4-(4-[(2,6-diphenylpyridin-4-yl)carbonyl]piperazin-1-yl)piperidin-1-yl)methanone; Homo sapiens [Chonan 2009]
- (2,5-dimethylfuran-3-yl)(4-(4-[(2,6-diphenylpyridin-4-yl)carbonyl]piperazin-1-yl)piperidin-1-yl)methanone; Homo sapiens [Chonan 2009]
- (2,6-diphenylpyridin-4-yl)(4-(1-[(4-methoxycyclohexyl)carbonyl]piperidin-4-yl)piperazin-1-yl)methanone; Homo sapiens [Chonan 2009]
- (2,6-diphenylpyridin-4-yl)(4-[1-((1-[(methylsulfonyl)carbonyl]piperidin-4-yl)carbonyl)piperidin-4-yl]piperazin-1-yl)methanone; Homo sapiens [Chonan 2009]
- (2,6-diphenylpyridin-4-yl)(4-[1-(morpholin-4-ylcarbonyl)piperidin-4-yl]piperazin-1-yl)methanone; Homo sapiens [Chonan 2009]
- (2,6-diphenylpyridin-4-yl)(4-[1-(piperidin-1-ylcarbonyl)piperidin-4-yl]piperazin-1-yl)methanone; Homo sapiens [Chonan 2009]
- (2-[(1E,3Z)-hexa-1,3,5-trien-1-yl]quinolin-4-yl)(4-[(2-methylquinolin-6-yl)methyl]piperidin-1-yl)methanone; Homo sapiens, Rattus norvegicus [Corbett 2010]
- (2E)-3-(3,4-dihydroxyphenyl)prop-2-enoic acid; Homo sapiens, Rattus norvegicus [Corbett 2010]
- (2E)-3-(3,4-dioxocyclohexa-1,5-dien-1-yl)prop-2-enoic acid; Homo sapiens, Rattus norvegicus [Corbett 2010]
- (2R)-1-(5-ethyl-1,2,4-oxadiazol-3-yl)-2-methyl-4-(2-methyl-4-propoxyphenyl)piperazine; Homo sapiens [Bourbeau 2013]
- (2S)-1-(5-ethyl-1,2,4-oxadiazol-3-yl)-2-methyl-4-(2-methyl-4-phenoxyphenyl)piperazine; Homo sapiens [Bourbeau 2013]
- (2S)-1-(5-ethyl-1,2,4-oxadiazol-3-yl)-2-methyl-4-(2-methyl-4-propoxyphenyl)piperazine; Homo sapiens [Bourbeau 2013]
- (2S)-1-(5-ethyl-1,2,4-oxadiazol-3-yl)-2-methyl-4-(4-propoxyphenyl)piperazine; Homo sapiens [Bourbeau 2013]
- (2S)-1-(5-ethyl-1,2,4-oxadiazol-3-yl)-2-methyl-4-[2-methyl-4-(propan-2-yloxy)phenyl]piperazine; Homo sapiens [Bourbeau 2013]
- (2S)-1-(5-ethyl-1,2,4-oxadiazol-3-yl)-2-methyl-4-[2-methyl-4-(trifluoromethoxy)phenyl]piperazine; Homo sapiens [Bourbeau 2013]
- (2S)-1-(5-ethyl-1,2,4-oxadiazol-3-yl)-2-methyl-4-[4-propoxy-2-(trifluoromethyl)phenyl]piperazine; Homo sapiens [Bourbeau 2013]
- (2S)-1-(5-ethyl-1,2,4-oxadiazol-3-yl)-4-(2-methyl-4-propoxyphenyl)-2-(propan-2-yl)piperazine; Homo sapiens [Bourbeau 2013]
- (2S)-1-(5-ethyl-1,2,4-oxadiazol-3-yl)-4-(4-methoxy-2-methylphenyl)-2-methylpiperazine; Homo sapiens [Bourbeau 2013]
- (2S)-1-[5-(1,1-difluoroethyl)-1,2,4-oxadiazol-3-yl]-4-(4-ethoxy-2-methylphenyl)-2-methylpiperazine; Homo sapiens [Bourbeau 2013]
- (2S)-1-[5-(1,1-difluoroethyl)-1,2,4-oxadiazol-3-yl]-4-(5-ethoxy-3-methylpyridin-2-yl)-2-methylpiperazine; Homo sapiens [Bourbeau 2013]
- (2S)-2-ethyl-1-(5-ethyl-1,2,4-oxadiazol-3-yl)-4-(2-methyl-4-propoxyphenyl)piperazine; Homo sapiens [Bourbeau 2013]
- (2S)-4-(2-chloro-4-propoxyphenyl)-1-(5-ethyl-1,2,4-oxadiazol-3-yl)-2-methylpiperazine; Homo sapiens [Bourbeau 2013]
- (2S)-4-(4-ethoxy-2-methylphenyl)-1-(5-ethyl-1,2,4-oxadiazol-3-yl)-2-methylpiperazine; Homo sapiens [Bourbeau 2013]
- (2S)-4-(5-ethoxy-3-methylpyridin-2-yl)-1-(5-ethyl-1,2,4-oxadiazol-3-yl)-2-methylpiperazine; Homo sapiens [Bourbeau 2013]
- (2S)-4-(6-ethoxy-4-methylpyridin-3-yl)-1-(5-ethyl-1,2,4-oxadiazol-3-yl)-2-methylpiperazine; Homo sapiens [Bourbeau 2013]
- (4-[(2-methylquinolin-6-yl)methyl]piperidin-1-yl)(quinolin-4-yl)methanone; Homo sapiens, Rattus norvegicus [Corbett 2010]
- (4-[(2-methylquinolin-6-yl)methyl]piperidin-1-yl)[3-(1H-pyrazol-3-yl)phenyl]methanone; Homo sapiens, Rattus norvegicus [Corbett 2010]
- (4-[(2-methylquinolin-6-yl)methyl]piperidin-1-yl)[3-(1H-pyrazol-4-yl)phenyl]methanone; Homo sapiens, Rattus norvegicus [Corbett 2010]
- (4-[4-[(4-[1-[(1-acetylpiperidin-4-yl)carbonyl]piperidin-4-yl]piperazin-1-yl)carbonyl]-6-phenylpyridin-2-yl]phenyl)acetic acid; Homo sapiens [Chonan 2010]
- (E)-3-benzo[1,3]dioxol-5-yl-N-[(S)-2-[(S)-2-methyl-1-((3R,4S)-4-methyl-2,5-dioxo-pyrrolidine-3-carbonyl)-propylcarbamoyl]-1-phenyl-ethyl]-acrylamide; Bacillus subtilis [Freiberg 2004]
- (E)-3-benzo[1,3]dioxol-5-yl-N-[(S)-2-[(S)-2-methyl-1-((3R,4S)-4-methyl-2,5-dioxo-pyrrolidine-3-carbonyl)-propylcarbamoyl]-1-phenyl-ethyl]-acrylamide (IC50 for the purified recombinant subunits AccA and AccD is 4 nM, for the wild-type enzyme in crude extract 11 nM); Escherichia coli [Freiberg 2004]
- (E)-3-benzo[1,3]dioxol-5-yl-N-[(S)-2-[(S)-2-methyl-1-((3R,4S)-4-methyl-2,5-dioxo-pyrrolidine-3-carbonyl)-propylcarbamoyl]-1-phenyl-ethyl]-acrylamide (IC50 for the purified recombinant subunits AccA and AccD is 91 nM); Staphylococcus aureus [Freiberg 2004]
- (E)-3-biphenyl-4-yl-N-[(S)-2-[(S)-2-methyl-1-((3R,4S)-4-methyl-2,5-dioxo-pyrrolidine-3-carbonyl)-propylcarbamoyl]-1-phenyl-ethyl]-acrylamide; Bacillus subtilis [Freiberg 2004]
- (E)-3-biphenyl-4-yl-N-[(S)-2-[(S)-2-methyl-1-((3R,4S)-4-methyl-2,5-dioxo-pyrrolidine-3-carbonyl)-propylcarbamoyl]-1-phenyl-ethyl]-acrylamide (IC50 for the purified recombinant subunits AccA and AccD is 37 nM, for the wild-type enzyme in crude extract 288 nM); Escherichia coli [Freiberg 2004]
- (E)-3-biphenyl-4-yl-N-[(S)-2-[(S)-2-methyl-1-((3R,4S)-4-methyl-2,5-dioxo-pyrrolidine-3-carbonyl)-propylcarbamoyl]-1-phenyl-ethyl]-acrylamide (IC50 for the purified recombinant subunits AccA and AccD is 540 nM); Staphylococcus aureus [Freiberg 2004]
- 1'-(10,11-dihydro-5H-dibenzo[b,f]azepin-5-ylcarbonyl)-6-morpholin-4-yl-1H-spiro[naphthalene-2,4'-piperidin]-4(3H)-one (7% inhibition at 0.01 mM); Mus musculus [Shinde 2008]
- 1'-(10H-phenothiazin-10-ylcarbonyl)-1H-spiro[naphthalene-2,4'-piperidin]-4(3H)-one (16% inhibition at 0.01 mM); Mus musculus [Shinde 2008]
- 1'-(10H-phenoxazin-10-ylcarbonyl)-1H-spiro[naphthalene-2,4'-piperidin]-4(3H)-one (51% inhibition at 0.005 mM); Mus musculus [Shinde 2008]
- 1'-(1H-indazol-7-ylcarbonyl)-5-methoxyspiro[chromene-2,4'-piperidin]-4(3H)-one; Homo sapiens, Rattus norvegicus [Corbett 2010]
- 1'-(1H-indazol-7-ylcarbonyl)-6,7-dimethylspiro[chromene-2,4'-piperidin]-4(3H)-one; Homo sapiens, Rattus norvegicus [Corbett 2010]
- 1'-(1H-indazol-7-ylcarbonyl)-6,8-dimethylspiro[chromene-2,4'-piperidin]-4(3H)-one; Homo sapiens, Rattus norvegicus [Corbett 2010]
- 1'-(1H-indazol-7-ylcarbonyl)-6-methoxyspiro[chromene-2,4'-piperidin]-4(3H)-one; Homo sapiens, Rattus norvegicus [Corbett 2010]
- 1'-(1H-indazol-7-ylcarbonyl)-6-methylspiro[chromene-2,4'-piperidin]-4(3H)-one; Homo sapiens, Rattus norvegicus [Corbett 2010]
- 1'-(1H-indazol-7-ylcarbonyl)-7-methoxyspiro[chromene-2,4'-piperidin]-4(3H)-one; Homo sapiens, Rattus norvegicus [Corbett 2010]
- 1'-(1H-indazol-7-ylcarbonyl)-7-methylspiro[chromene-2,4'-piperidin]-4(3H)-one; Homo sapiens, Rattus norvegicus [Corbett 2010]
- 1'-(1H-indazol-7-ylcarbonyl)-7-phenylspiro[chromene-2,4'-piperidin]-4(3H)-one; Homo sapiens, Rattus norvegicus [Corbett 2010]
- 1'-(anthracen-9-ylcarbonyl)-3-(morpholin-4-ylcarbonyl)-1,4'-bipiperidine (i.e. CP-640186 or bispiperidylcarboxamide derivative I with a tricyclic hydrophobic core, shows inhibition of both ACC1 and ACC2); Mus musculus [Shinde 2008]
- 1'-[(2,6-diphenylpyridin-4-yl)carbonyl]-6-morpholin-4-ylspiro[chromene-2,4'-piperidin]-4(3H)-one; Mus musculus [Shinde 2008]
- 1'-[(2,6-diphenylpyridin-4-yl)carbonyl]-7-(2-oxopyrrolidin-1-yl)spiro[chromene-2,4'-piperidin]-4(3H)-one; Mus musculus [Shinde 2008]
- 1'-[(2,6-diphenylpyridin-4-yl)carbonyl]-7-(4-methylpiperazin-1-yl)spiro[chromene-2,4'-piperidin]-4(3H)-one; Mus musculus [Shinde 2008]
- 1'-[(2,6-diphenylpyridin-4-yl)carbonyl]-7-methyl-6-morpholin-4-ylspiro[chromene-2,4'-piperidin]-4(3H)-one; Mus musculus [Shinde 2008]
- 1'-[(2,6-diphenylpyridin-4-yl)carbonyl]-7-morpholin-4-ylspiro[chromene-2,4'-piperidin]-4(3H)-one; Mus musculus [Shinde 2008]
- 1'-[(2,6-diphenylpyridin-4-yl)carbonyl]-7-piperidin-1-ylspiro[chromene-2,4'-piperidin]-4(3H)-one; Mus musculus [Shinde 2008]
- 1'-[(2,6-diphenylpyridin-4-yl)carbonyl]-7-pyrrolidin-1-ylspiro[chromene-2,4'-piperidin]-4(3H)-one; Mus musculus [Shinde 2008]
- 1'-[(2,6-diphenylpyridin-4-yl)carbonyl]spiro[chromene-2,4'-piperidin]-4(3H)-one (44% inhibition at 0.01 mM); Mus musculus [Shinde 2008]
- 1'-[(4,8-dimethoxyquinolin-2-yl)carbonyl]-6-(1H-1,2,4-triazol-3-yl)spiro[chromene-2,4'-piperidin]-4(3H)-one (complete inhibition at 0.005 mM); Mus musculus [Shinde 2008]
- 1'-[(4,8-dimethoxyquinolin-2-yl)carbonyl]-6-[(1-methyl-1H-pyrazol-5-yl)amino]spiro[chromene-2,4'-piperidin]-4(3H)-one (complete inhibition at 0.005 mM); Mus musculus [Shinde 2008]
- 1'-[(7-methyl-1H-indazol-5-yl)carbonyl]-4-oxo-3,4-dihydrospiro[chromene-2,4'-piperidine]-6-carboxylic acid; Homo sapiens, Rattus norvegicus [Corbett 2010]
- 1'-[(7-methyl-1H-indazol-5-yl)carbonyl]-6-(1-methyl-1H-pyrazol-3-yl)spiro[chromene-2,4'-piperidin]-4(3H)-one; Homo sapiens, Rattus norvegicus [Corbett 2010]
- 1'-[(7-methyl-1H-indazol-5-yl)carbonyl]-6-(1-methyl-1H-pyrazol-4-yl)spiro[chromene-2,4'-piperidin]-4(3H)-one; Homo sapiens, Rattus norvegicus [Corbett 2010]
- 1'-[(7-methyl-1H-indazol-5-yl)carbonyl]-6-(1H-pyrazol-3-yl)spiro[chromene-2,4'-piperidin]-4(3H)-one; Homo sapiens, Rattus norvegicus [Corbett 2010]
- 1'-[(7-methyl-1H-indazol-5-yl)carbonyl]-6-(1H-pyrazol-4-yl)spiro[chromene-2,4'-piperidin]-4(3H)-one; Homo sapiens, Rattus norvegicus [Corbett 2010]
- 1'-[(7-methyl-1H-indazol-5-yl)carbonyl]-6-(2-methyl-1,3-oxazol-4-yl)spiro[chromene-2,4'-piperidin]-4(3H)-one; Homo sapiens, Rattus norvegicus [Corbett 2010]
- 1'-[(7-methyl-1H-indazol-5-yl)carbonyl]-6-(2-methyl-1,3-oxazol-5-yl)spiro[chromene-2,4'-piperidin]-4(3H)-one; Homo sapiens, Rattus norvegicus [Corbett 2010]
- 1'-[(7-methyl-1H-indazol-5-yl)carbonyl]-6-(5-methyl-1H-pyrazol-3-yl)spiro[chromene-2,4'-piperidin]-4(3H)-one; Homo sapiens, Rattus norvegicus [Corbett 2010]
- 1,1,1-trifluoro-2-methylpropan-2-yl 4-(4-[[2-amino-6-(trifluoromethyl)-1-benzothiophen-3-yl]carbonyl]piperazin-1-yl)piperidine-1-carboxylate hydrochloride; Homo sapiens [Chonan 2011]
- 1,1,1-trifluoro-2-methylpropan-2-yl 4-[4-([2-[(ethylcarbamoyl)amino]-1-benzothiophen-3-yl]carbonyl)piperazin-1-yl]-piperidine-1-carboxylate hydrochloride; Homo sapiens [Chonan 2011]
- 1,1,1-trifluoro-2-methylpropan-2-yl 4-[4-([2-[(ethylcarbamoyl)amino]-6-fluoro-1-benzothiophen-3-yl]carbonyl)-piperazin-1-yl]piperidine-1-carboxylate; Homo sapiens [Chonan 2011]
- 1,1,1-trifluoro-2-methylpropan-2-yl 4-[4-([2-[(ethylcarbamoyl)amino]-6-methoxy-1-benzothiophen-3-yl]carbonyl)piperazin-1-yl]piperidine-1-carboxylate hydrochloride; Homo sapiens [Chonan 2011]
- 1,1,1-trifluoro-2-methylpropan-2-yl 4-[4-([2-[(ethylcarbamoyl)amino]-6-methyl-1-benzothiophen-3-yl]carbonyl)-piperazin-1-yl]piperidine-1-carboxylate; Homo sapiens [Chonan 2011]
- 1,1,1-trifluoro-2-methylpropan-2-yl 4-[4-([2-[(ethylcarbamoyl)amino]thieno[2,3-b]pyridin-3-yl]carbonyl)piperazin-1-yl]piperidine-1-carboxylate hydrochloride; Homo sapiens [Chonan 2011]
- 1,1,1-trifluoro-2-methylpropan-2-yl 4-[4-([2-[(ethylcarbamoyl)amino]thieno[2,3-c]pyridin-3-yl]carbonyl)piperazin-1-yl]piperidine-1-carboxylate hydrochloride; Homo sapiens [Chonan 2011]
- 1,1,1-trifluoro-2-methylpropan-2-yl 4-[4-([2-[(ethylcarbamoyl)amino]thieno[3,2-b]pyridin-3-yl]carbonyl)piperazin-1-yl]piperidine-1-carboxylate hydrochloride; Homo sapiens [Chonan 2011]
- 1,1,1-trifluoro-2-methylpropan-2-yl 4-[4-([2-[(ethylcarbamoyl)amino]thieno[3,2-c]pyridin-3-yl]carbonyl)piperazin-1-yl]piperidine-1-carboxylate hydrochloride; Homo sapiens [Chonan 2011]
- 1,1,1-trifluoro-2-methylpropan-2-yl 4-[4-([6-chloro-2-[(ethylcarbamoyl)amino]-1-benzothiophen-3-yl]carbonyl)-piperazin-1-yl]piperidine-1-carboxylate hydrochloride; Homo sapiens [Chonan 2011]
- 1-(3-[[4-(1',3'-dioxodihydro-1H,5'H-spiro[piperidine-3,2'-pyrazolo[1,2-a]pyrazol]-1-yl)piperidin-1-yl]carbonyl]-1-benzothiophen-2-yl)-3-ethylurea; Homo sapiens [Kamata 2012b]
- 1-(3-[[4-(1',3'-dioxohexahydro-1H-spiro[piperidine-3,2'-pyrazolo[1,2-a][1,2]diazocin]-1-yl)piperidin-1-yl]carbonyl]-1-benzothiophen-2-yl)-3-ethylurea; Homo sapiens [Kamata 2012b]
- 1-(3-[[4-(1',3'-dioxotetrahydro-1H,5'H-spiro[piperidine-3,2'-pyrazolo[1,2-a][1,2]diazepin]-1-yl)piperidin-1-yl]carbonyl]-1-benzothiophen-2-yl)-3-ethylurea; Homo sapiens [Kamata 2012b]
- 1-(3-[[4-(1',3'-dioxotetrahydro-1H,5'H-spiro[piperidine-3,2'-pyrazolo[1,2-a][1,2]diazepin]-1-yl)piperidin-1-yl]carbonyl]-1-benzothiophen-2-yl)-3-methylurea; Homo sapiens [Kamata 2012b]
- 1-(3-[[4-(1',3'-dioxotetrahydro-1H-spiro[piperidine-3,2'-pyrazolo[1,2-a]pyridazin]-1-yl)piperidin-1-yl]carbonyl]-1-benzothiophen-2-yl)-3-ethylurea; Homo sapiens [Kamata 2012b]
- 1-(3-[[4-(1',3'-dioxotetrahydro-1H-spiro[piperidine-3,2'-pyrazolo[1,2-a]pyridazin]-1-yl)piperidin-1-yl]carbonyl]-1-benzothiophen-2-yl)-3-methylurea; Homo sapiens [Kamata 2012b]
- 1-(3-[[4-(1',3'-dioxotetrahydro-1H-spiro[piperidine-3,2'-pyrazolo[1,2-a]pyridazin]-1-yl)piperidin-1-yl]carbonyl]-7-methoxy-1-benzothiophen-2-yl)-3-ethylurea; Homo sapiens [Kamata 2012b]
- 1-(3-[[4-(1',3'-dioxotetrahydro-1H-spiro[piperidine-3,2'-pyrazolo[1,2-a]pyridazin]-1-yl)piperidin-1-yl]carbonyl]-7-methoxy-1-benzothiophen-2-yl)-3-methylurea; Homo sapiens [Kamata 2012b]
- 1-(3-[[4-(1',3'-dioxotetrahydro-1H-spiro[piperidine-3,2'-pyrazolo[1,2-a]pyridazin]-1-yl)piperidin-1-yl]carbonyl]-7-methoxy-1-benzothiophen-2-yl)urea; Homo sapiens [Kamata 2012b]
- 1-(3-[[4-(1-acetylpiperidin-4-yl)piperazin-1-yl]carbonyl]-1-benzothiophen-2-yl)-3-ethylurea; Homo sapiens [Chonan 2011]
- 1-(3-[[4-(1-butanoylpiperidin-4-yl)piperazin-1-yl]-carbonyl]-1-benzothiophen-2-yl)-3-ethylurea; Homo sapiens [Chonan 2011]
- 1-(3-[[4-(2,3-diethyl-1,4-dioxo-2,3,7-triazaspiro[4.5]dec-7-yl)piperidin-1-yl]carbonyl]-1-benzothiophen-2-yl)-3-methylurea; Homo sapiens [Kamata 2012b]
- 1-(3-[[4-(2,3-diethyl-4-oxo-1,3,7-triazaspiro[4.5]dec-1-en-7-yl)piperidin-1-yl]carbonyl]-1-benzothiophen-2-yl)urea; Homo sapiens [Kamata 2012a]
- 1-(3-[[4-(2,3-dimethyl-1,4-dioxo-2,3,7-triazaspiro[4.5]dec-7-yl)piperidin-1-yl]carbonyl]-1-benzothiophen-2-yl)-3-ethylurea; Homo sapiens [Kamata 2012b]
- 1-(3-[[4-(2-ethyl-1,3-dioxo-2,7-diazaspiro[4.5]dec-7-yl)piperidin-1-yl]carbonyl]-1-benzothiophen-2-yl)urea; Homo sapiens [Kamata 2012a]
- 1-(3-[[4-(3,3-dimethyl-1-oxo-2-oxa-7-azaspiro[4.5]dec-7-yl)piperidin-1-yl]carbonyl]-6-methylthieno[2,3-b]pyridin-2-yl)-3-ethylurea; Homo sapiens [Kamata 2012a]
- 1-(3-[[4-(3,3-dimethyl-1-oxo-2-oxa-7-azaspiro[4.5]dec-7-yl)piperidin-1-yl]carbonyl]thieno[2,3-b]pyridin-2-yl)-3-ethylurea; Homo sapiens [Kamata 2012a]
- 1-(3-[[4-(3,3-dimethyl-1-oxo-2-oxa-7-azaspiro[4.5]dec-7-yl)piperidin-1-yl]carbonyl]thieno[3,2-b]pyridin-2-yl)-3-ethylurea; Homo sapiens [Kamata 2012a]
- 1-(3-[[4-(3-ethyl-2,4-dioxo-1-oxa-3,7-diazaspiro[4.5]dec-7-yl)piperidin-1-yl]carbonyl]-1-benzothiophen-2-yl)urea; Homo sapiens [Kamata 2012a]
- 1-(3-[[4-(3-ethyl-2-methyl-4-oxo-1,3,7-triazaspiro[4.5]dec-1-en-7-yl)piperidin-1-yl]carbonyl]-1-benzothiophen-2-yl)urea; Homo sapiens [Kamata 2012a]
- 1-(4-([4-(4-([2,6-bis(3-fluorophenyl)pyridin-4-yl]carbonyl)piperazin-1-yl)piperidin-1-yl]carbonyl)piperidin-1-yl)ethanone; Homo sapiens [Chonan 2009]
- 1-(4-([4-(4-([2,6-bis(4-fluorophenyl)pyridin-4-yl]carbonyl)piperazin-1-yl)piperidin-1-yl]carbonyl)piperidin-1-yl)ethanone; Homo sapiens [Chonan 2009]
- 1-(4-([4-(4-([2,6-bis(4-hydroxyphenyl)pyridin-4-yl]carbonyl)piperazin-1-yl)piperidin-1-yl]carbonyl)piperidin-1-yl)ethanone; Homo sapiens [Chonan 2009]

References:
[Charles 1986b] Charles, D.J.; Hasegawa, P.M.; Cherry, J.H. Characterization of acetyl-CoA carboxylase in the seed of two soybean genotypes (1986), Phytochemistry, 25, 55-59.
[Nikolau 1984] Nikolau, B.J.; Hawke, J.C. Purification and characterization of maize leaf acetyl-coenzyme A carboxylase (1984), Arch. Biochem. Biophys., 228, 86-96.
[Egin-Bühler 1983] Egin-Bühler, B.; Ebel, J. Improved purification and further characterization of acetyl-CoA carboxylase from cultured cells of parsley (Petroselinum hortense) (1983), Eur. J. Biochem., 133, 335-339.
[Rainwater 1982] Rainwater, D.L.; Kolattukudy, P.E. Purification and characterization of acyl-CoA carboxylase from the goose uropygial gland which produces multimethyl-branched acids and evidence for its identity with avian acetyl-CoA carboxylase (1982), Arch. Biochem. Biophys., 213, 372-383.
[Mishina 1981] Mishina, M.; Kamiryo, T.; Numa, S. Acetyl-CoA carboxylase from Candida lipolytica. EC 6.4.1.2 Acetyl-CoA:carbon-dioxide ligase (ADP-forming) (1981), Methods Enzymol., 71, 37-44.
[Hardie 1981] Hardie, D.G.; Guy, P.S.; Cohen, P. Acetyl-CoA carboxylase and fatty acid synthase from lactating rabbit and rat mammary gland (1981), Methods Enzymol., 71, 26-33.
[Ahmad 1981] Ahmad, F.; Ahmad, P.M. Acetyl-CoA carboxylase from rat mammary gland (including an additional step yielding fatty acid synthase) (1981), Methods Enzymol., 71, 16-26.
[Tanabe 1981] Tanabe, T.; Nakanishi, S.; Hashimoto, T.; Ogiwara, H.; Nikawa, J.I.; Numa, S. Acetyl-CoA carboxylase from rat liver. EC 6.4.1.2 Acetyl-CoA:carbon-dioxide ligase (ADP-forming) (1981), Methods Enzymol., 71, 5-16.
[Miller 1975] Miller, A.L.; Levy, H.R. Acetyl-CoA carboxylase from rat mammary gland (1975), Methods Enzymol., 35B, 11-17.
[Inoue 1975] Inoue, H.; Lowenstein, J.M. Acetyl coenzyme A carboxylase from rat liver (1975), Methods Enzymol., 35B, 3-11.
[Alberts 1972] Alberts, A.W.; Vagelos, P. R. Acyl-CoA carboxylase (1972), The Enzymes, 3rd Ed. (Boyer, P. D. , ed. ), 6, 37-82.
[Mohan 1980] Mohan, S.B.; Kekwick, R.G.O. Acetyl-coenzyme A carboxylase from avocado (Persea americana) plastids and spinach (Spinacia oleracea) chloroplasts (1980), Biochem. J., 187, 667-676.
[Thampy 1989] Thampy, K.G. Formation of malonyl coenzyme A in rat heart. Identification and purification of an isozyme of A carboxylase from rat heart (1989), J. Biol. Chem., 264, 17631-17634.
[Roessler 1990] Roessler, P.G. Purification and characterization of acetyl-CoA carboxylase from diatom Cyclotella cryptica (1990), Plant Physiol., 92, 73-78.
[Thampy 1991] Thampy, K.G.; Koshy, A.G. Purification, characterization, and ontogeny of acetyl-CoA carboxylase isozyme of chick embryo brain (1991), J. Lipid Res., 32, 1667-1673.
[Herbert 1996] Herbert, D.; Price, L.J.; Alban, C.; Dehaye, L.; Job, D.; Cole, D.J.; Pallett, K.E.; Harwood, J.L. Kinetic studies on two isoforms of acetyl-CoA carboxylase from maize leaves (1996), Biochem. J., 318, 997-1006.
[Kozaki 1999] Kozaki, A.; Sasaki, Y. Light-dependent changes in redox status of the plastidic acetyl-CoA carboxylase and its regulatory component (1999), Biochem. J., 339, 541-546.
[Dias 2003] Dias, J.; Arzel, J.; Aguirre, P.; Corraze, G.; Kaushik, S. Growth and hepatic acetyl coenzyme-A carboxylase activity are affected by dietary protein level in European seabass (Dicentrarchus labrax) (2003), Comp. Biochem. Physiol. B, 135, 183-196.
[Atkinson 2002] Atkinson, L.L.; Kelly, S.E.; Russell, J.C.; Bar-Tana, J.; Lopaschuk, G.D. MEDICA 16 inhibits hepatic acetyl-CoA carboxylase and reduces plasma triacylglycerol levels in insulin-resistant JCR: LA-cp rats (2002), Diabetes, 51, 1548-1555.
[Boone 2000] Boone, A.N.; Chan, A.; Kulpa, J.E.; Brownsey, R.W. Bimodal activation of acetyl-CoA carboxylase by glutamate (2000), J. Biol. Chem., 275, 10819-10825.
[Zhang 2001] Zhang, Y.; Yin, L.; Hillgartner, F.B. Thyroid hormone stimulates acetyl-CoA carboxylase-a transcription in hepatocytes by modulating the composition of nuclear receptor complexes bound to a thyroid hormone response element (2001), J. Biol. Chem., 276, 974-983.
[Thampy 2000] Thampy, G.K.; Haas, M.J.; Mooradian, A.D. Troglitazone stimulates acetyl-CoA carboxylase activity through a post-translational mechanism (2000), Life Sci., 68, 699-708.
[Zuther 1999] Zuther, E.; Johnson, J.J.; Haselkorn, R.; McLeod, R.; Gornicki, P. Growth of Toxoplasma gondii is inhibited by aryloxyphenoxypropionate herbicides targeting acetyl-CoA carboxylase (1999), Proc. Natl. Acad. Sci. USA, 96, 13387-13392.
[Baez-Saldana 2004] Baez-Saldana, A.; Zendejas-Ruiz, I.; Revilla-Monsalve, C.; Islas-Andrade, S.; Cardenas, A.; Rojas-Ochoa, A.; Vilches, A.; Fernandez-Mejia, C. Effects of biotin on pyruvate carboxylase, acetyl-CoA carboxylase, propionyl-CoA carboxylase, and markers for glucose and lipid homeostasis in type 2 diabetic patients and nondiabetic subjects (2004), Am. J. Clin. Nutr., 79, 238-243.
[Weatherly 2004] Weatherly, S.C.; Volrath, S.L.; Elich, T.D. Expression and characterization of recombinant fungal acetyl-CoA carboxylase and isolation of a soraphen-binding domain (2004), Biochem. J., 380, 105-110.
[Barber 2005] Barber, M.C.; Price, N.T.; Travers, M.T. Structure and regulation of acetyl-CoA carboxylase genes of metazoa (2005), Biochim. Biophys. Acta, 1733, 1-28.
[Tong 2005] Tong, L. Acetyl-coenzyme A carboxylase: crucial metabolic enzyme and attractive target for drug discovery (2005), Cell. Mol. Life Sci., 62, 1784-1803.
[James 2004] James, E.S.; Cronan, J.E. Expression of two Escherichia coli acetyl-CoA carboxylase subunits is autoregulated (2004), J. Biol. Chem., 279, 2520-2527.
[Freiberg 2004] Freiberg, C.; Brunner, N.A.; Schiffer, G.; Lampe, T.; Pohlmann, J.; Brands, M.; Raabe, M.; Habich, D.; Ziegelbauer, K. Identification and characterization of the first class of potent bacterial acetyl-CoA carboxylase inhibitors with antibacterial activity (2004), J. Biol. Chem., 279, 26066-26073.
[Lee 2004] Lee, S.S.; Jeong, W.J.; Bae, J.M.; Bang, J.W.; Liu, J.R.; Harn, C.H. Characterization of the plastid-encoded carboxyltransferase subunit (accD) gene of potato (2004), Mol. Cells, 17, 422-429.
[Zhang 2004b] Zhang, H.; Tweel, B.; Li, J.; Tong, L. Crystal structure of the carboxyltransferase domain of acetyl-coenzyme A carboxylase in complex with CP-640186 (2004), Structure, 12, 1683-1691.
[Chen 2007] Chen, J.; Jeppesen, P.B.; Nordentoft, I.; Hermansen, K. Stevioside improves pancreatic beta-cell function during glucotoxicity via regulation of acetyl-CoA carboxylase (2007), Am. J. Physiol. Endocrinol. Metab., 292, E1906-E1916.
[Brownsey 2006] Brownsey, R.W.; Boone, A.N.; Elliott, J.E.; Kulpa, J.E.; Lee, W.M. Regulation of acetyl-CoA carboxylase (2006), Biochem. Soc. Trans., 34, 223-227.
[Tong 2006] Tong, L.; Harwood, H.J. Acetyl-coenzyme A carboxylases: versatile targets for drug discovery (2006), J. Cell. Biochem., 99, 1476-1488.
[Cheng 2007] Cheng, D.; Chu, C.H.; Chen, L.; Feder, J.N.; Mintier, G.A.; Wu, Y.; Cook, J.W.; Harpel, M.R.; Locke, G.A.; An, Y.; Tamura, J.K. Expression, purification, and characterization of human and rat acetyl coenzyme A carboxylase (ACC) isozymes (2007), Protein Expr. Purif., 51, 11-21.
[Ray 2009] Ray, H.; Suau, F.; Vincent, A.; Dalla Venezia, N. Cell cycle regulation of the BRCA1/acetyl-CoA-carboxylase complex (2009), Biochem. Biophys. Res. Commun., 378, 615-619.
[Shinde 2008] Shinde, P.; Srivastava, S.K.; Odedara, R.; Tuli, D.; Munshi, S.; Patel, J.; Zambad, S.P.; Sonawane, R.; Gupta, R.C.; Chauthaiwale, V.; Dutt, C. Synthesis of spiro[chroman-2,4-piperidin]-4-one derivatives as acetyl-CoA carboxylase inhibitors (2008), Bioorg. Med. Chem. Lett., 19, 949-953.
[Gybina 2008] Gybina, A.A.; Prohaska, J.R. Copper deficiency results in AMP-activated protein kinase activation and acetyl-CoA carboxylase phosphorylation in rat cerebellum (2008), Brain Res., 1204, 69-76.
[Cesquini 2008] Cesquini, M.; Stoppa, G.R.; Prada, P.O.; Torsoni, A.S.; Romanatto, T.; Souza, A.; Saad, M.J.; Velloso, L.A.; Torsoni, M.A. Citrate diminishes hypothalamic acetyl-CoA carboxylase phosphorylation and modulates satiety signals and hepatic mechanisms involved in glucose homeostasis in rats (2008), Life Sci., 82, 1262-1271.
[Kaushik 2009] Kaushik, V.K.; Kavana, M.; Volz, J.M.; Weldon, S.C.; Hanrahan, S.; Xu, J.; Caplan, S.L.; Hubbard, B.K. Characterization of recombinant human acetyl-CoA carboxylase-2 steady-state kinetics (2009), Biochim. Biophys. Acta, 1794, 961-967.
[Haque 2009] Haque, T.S.; Liang, N.; Golla, R.; Seethala, R.; Ma, Z.; Ewing, W.R.; Cooper, C.B.; Pelleymounter, M.A.; Poss, M.A.; Cheng, D. Potent biphenyl- and 3-phenyl pyridine-based inhibitors of acetyl-CoA carboxylase (2009), Bioorg. Med. Chem. Lett., 19, 5872-5876.
[Chonan 2009] Chonan, T.; Oi, T.; Yamamoto, D.; Yashiro, M.; Wakasugi, D.; Tanaka, H.; Ohoka-Sugita, A.; Io, F.; Koretsune, H.; Hiratate, A. (4-Piperidinyl)-piperazine: a new platform for acetyl-CoA carboxylase inhibitors (2009), Bioorg. Med. Chem. Lett., 19, 6645-6648.
[Corbett 2010] Corbett, J.W.; Freeman-Cook, K.D.; Elliott, R.; Vajdos, F.; Rajamohan, F.; Kohls, D.; Marr, E.; Zhang, H.; Tong, L.; Tu, M.; Murdande, S.; Doran, S.D.; Houser, J.A.; Song, W.; Jones, C.J.; Coffey, S.B.; Buzon, L.; Minich, M.L.; Dirico, K.J.; Tapley, S.; McPherson, R.K.; Sugarman, E.; Harwood, H.J.; Esler, W. Discovery of small molecule isozyme non-specific inhibitors of mammalian acetyl-CoA carboxylase 1 and 2 (2010), Bioorg. Med. Chem. Lett., 20, 2383-2388.
[Chen 2009] Chen, C.H.; Chang, M.Y.; Lin, Y.S.; Lin, D.G.; Chen, S.W.; Chao, P.M. A herbal extract with acetyl-coenzyme A carboxylase inhibitory activity and its potential for treating metabolic syndrome (2009), Metab. Clin. Exp., 58, 1297-1305.
[Petit 2010] Petit, C.; Bay, G.; Pernin, F.; Delye, C. Prevalence of cross- or multiple resistance to the acetyl-coenzyme A carboxylase inhibitors fenoxaprop, clodinafop and pinoxaden in black-grass (Alopecurus myosuroides Huds.) in France (2010), Pest Manag. Sci., 66, 168-177.
[Scaglia 2009] Scaglia, N.; Chisholm, J.W.; Igal, R.A. Inhibition of stearoyl-CoA desaturase-1 inactivates acetyl-CoA carboxylase and impairs proliferation in cancer cells: role of AMPK (2009), PLoS ONE, 4, e6812.
[Chonan 2010] Chonan, T.; Tanaka, H.; Yamamoto, D.; Yashiro, M.; Oi, T.; Wakasugi, D.; Ohoka-Sugita, A.; Io, F.; Koretsune, H.; Hiratate, A. Design and synthesis of disubstituted (4-piperidinyl)-piperazine derivatives as potent acetyl-CoA carboxylase inhibitors (2010), Bioorg. Med. Chem. Lett., 20, 3965-3968.
[Chonan 2011] Chonan, T.; Wakasugi, D.; Yamamoto, D.; Yashiro, M.; Oi, T.; Tanaka, H.; Ohoka-Sugita, A.; Io, F.; Koretsune, H.; Hiratate, A. Discovery of novel (4-piperidinyl)-piperazines as potent and orally active acetyl-CoA carboxylase 1/2 non-selective inhibitors: F-Boc and triF-Boc groups are acid-stable bioisosteres for the Boc group (2011), Bioorg. Med. Chem., 19, 1580-1593.
[Spencer 2011] Spencer, C.M.; Schafer, X.L.; Moorman, N.J.; Munger, J. Human cytomegalovirus induces the activity and expression of acetyl-coenzyme A carboxylase, a fatty acid biosynthetic enzyme whose inhibition attenuates viral replication (2011), J. Virol., 85, 5814-5824.
[Chuakrut 2003a] Chuakrut, S.; Arai, H.; Ishii, M.; Igarashi, Y. Characterization of a bifunctional archaeal acyl coenzyme A carboxylase (2003), J. Bacteriol., 185, 938-947.
[Kamata 2012a] Kamata, M.; Yamashita, T.; Kina, A.; Funata, M.; Mizukami, A.; Sasaki, M.; Tani, A.; Funami, M.; Amano, N.; Fukatsu, K. Design, synthesis, and structure-activity relationships of novel spiro-piperidines as acetyl-CoA carboxylase inhibitors (2012), Bioorg. Med. Chem. Lett., 22, 3643-3647.
[Kamata 2012b] Kamata, M.; Yamashita, T.; Kina, A.; Tawada, M.; Endo, S.; Mizukami, A.; Sasaki, M.; Tani, A.; Nakano, Y.; Watanabe, Y.; Furuyama, N.; Funami, M.; Amano, N.; Fukatsu, K. Symmetrical approach of spiro-pyrazolidinediones as acetyl-CoA carboxylase inhibitors (2012), Bioorg. Med. Chem. Lett., 22, 4769-4772.
[Bourbeau 2013] Bourbeau, M.P.; Siegmund, A.; Allen, J.G.; Shu, H.; Fotsch, C.; Bartberger, M.D.; Kim, K.W.; Komorowski, R.; Graham, M.; Busby, J.; Wang, M.; Meyer, J.; Xu, Y.; Salyers, K.; Fielden, M.; Veniant, M.M.; Gu, W. Piperazine oxadiazole inhibitors of acetyl-CoA carboxylase (2013), J. Med. Chem., 56, 10132-10141.
[Hwang 2014] Hwang, I.W.; Makishima, Y.; Kato, T.; Park, S.; Terzic, A.; Park, E.Y. Human acetyl-CoA carboxylase 2 expressed in silkworm Bombyx mori exhibits posttranslational biotinylation and phosphorylation (2014), Appl. Microbiol. Biotechnol., 98, 8201-8209 .
[Chuakrut 2003b] Chuakrut, S.; Arai, H.; Ishii, M.; Igarashi, Y. Characterization of a bifunctional archaeal acyl coenzyme A carboxylase (2003), J. Bacteriol., 185, 938-947 .